Pathway figure: The NKG2D – IL-15 signaling pathway contributes to T-cell mediated pathology in inflammatory myopathies
Paper: The NKG2D – IL-15 signaling pathway contributes to T-cell mediated pathology in inflammatory myopathies. Tobias Ruck, et al. Oncotarget. 2015 Dec 22;6(41):43230-43243. PMC4791228, F5
Text mining of the figure suggests these Homo sapiens genes: KLRK1, IL15, CD8A, TNF, CD8B, IFNG

Caption: Under inflammatory conditions, muscle cells show an upregulated surface expression of NKG2D ligands (NKG2D-L). CD8+NKG2Dhigh T cells (NKG2D++) are generated by the simultaneous reduction of soluble NKG2D ligands (sNKG2D-L) decreasing NKG2D internalization in CD8+ T cells together with IL-15 (predominantly membrane-associated) mediated stimulation by inflamed muscle cells. NKG2D-ligand engagement of CD8+NKG2Dhigh cells promotes IFNγ and TNFα production perpetuating the pro-inflammatory muscle environment and induces NKG2D-dependent/TCR-independent lysis of muscle cells. Of note, muscle-infiltrating CD68+ macrophages and CD4+ T cells might be further sources of IL-15 (not depicted).
